Type: small molecule
Organism: Homo sapiens

Targets:
[this small molecule] up-regulates the activity of OXTR by chemical activation. PMID 31160049

Regulator: oxytocin
Identifier: CHEBI:7872